Regulated operon: yfmPO
Organism: Bacillus subtilis 168
Source: DBTBS 4.1

Genes
Genes Synonyms Direction Genome position Function COG ID
yfmP
+ 812140..812562 COG0789K
yfmO
+ 812628..813818 COG2814G

Operon evidence: Northern blotting
Reference: Gaballa A, et al. (2003), Genbank D86418
Comments: Northern blotting results in BSORF show a yfmP, a yfmO, and a yfmPO transcript.

Promoters

Binding factor Regulation Location Absolute position Binding seq.(cis-element) Experimental evidence
SigA Promoter -41:+5 812075..812120 TTAACGTTTACGTTAAGGTTCAAAAGGTGTATAATGGTAACAGAAA Gaballa A, et al. (2002): PE

Terminator

Terminator sequence Absolute position Position from stop codon Free energy [kcal/mol] Downstream of
CGAAAGACACTGCGCATATGCAGTGTCTTTTTATTCGTTATA
     >>>>>>>>      <<<<<<<<
813827..813848
9..30
-15.5
yfmO
TTAAACGCTATTTTTGTAGCGTTTCTTTTAATGGAA
     >>>>>>    <<<<<<
812576..812591
14..29
-7.3
yfmP
